Relations of Homo sapiens ST3GAL2 in HumanCyc, through Pathway Commons
These relations were computed from reaction records, so a cited paper may support only one of the underlying steps.

ST3GAL2 catalyses a step that follows the step catalysed by CMAS [PMID 8920913, 12716912].
ST3GAL2 catalyses a step that precedes the step catalysed by CMPK1 [PMID 8920913, 11912132, 12716912]; CMPK2 [PMID 8920913, 12716912]; ST6GALNAC4 [PMID 8920913, 11062056]; ST8SIA2 [PMID 8920913].
ST3GAL2 controls production of alpha-N-acetylneuraminyl-2,3-beta-D-galactosyl-1,3-N-acetyl-D-galactosaminyl group [PMID 8920913].